# 4-Hydroxy-2,5-dimethylfuran-3(2H)-one
KEGG compound C20717
Also called: Dimethylhydroxy furanone

[Properties]
* Formula: C6H8O3
* Exact mass: 128.0473
* Mol weight: 128.13

[Reactions]
* 4-Hydroxy-2,5-dimethylfuran-3(2H)-one + NADP+ <=> 4-Hydroxy-5-methyl-2-methylenefuran-3(2H)-one + NADPH + H+ (R10593, EC 1.3.1.105)

[Cross-references]
* CAS: 3658-77-3
* PubChem: 254741186
